C8x-C8y:*-C6a:C8x+N4x-C8x+N4x
KEGG reaction class RC02657 (atom-type changes at the reaction centre, the different atoms and the matched atoms)

Substrate-product pairs
Pyrrole-2-carboxylate / Pyrrole

Reactions
Pyrrole-2-carboxylate <=> Pyrrole + CO2 (R09794)
Pyrrole-2-carboxylate + H2O <=> Pyrrole + HCO3- (R09795)
